5-(3-(4-benzylpiperidin-1-yl)prop-1-ynyl)-1,3-dihydrobenzoimidazol-2-((11)C)one
Rattus norvegicus, Comparative Toxicogenomics Database, MeSH C488633

Interactions in context:
- 5-(3-(4-benzylpiperidin-1-yl)prop-1-ynyl)-1,3-dihydrobenzoimidazol-2-((11)C)one binds to and results in decreased activity of GRIN2B protein (PMID 14642584)
